Reaction: a 2'-deoxycytidine in DNA + S-adenosyl-L-methionine = an N(4)-methyl-2'-deoxycytidine in DNA + S-adenosyl-L-homocysteine
Not balanced or not checked.
Compounds:
- a 2'-deoxycytidine in DNA (MNXM1090307; rheaG:11369)
- S-adenosyl-L-methionine (MNXM1363767; chebi:59789), C15H23N6O5S, charge 1, SMILES C[S+](CC[C@H]([NH3+])C(=O)[O-])C[C@H]1O[C@@H](N2C=NC3=C2N=CN=C3N)[C@H](O)[C@@H]1O
- an N(4)-methyl-2'-deoxycytidine in DNA (MNXM1090687; rheaG:13674)
- S-adenosyl-L-homocysteine (MNXM1102167; chebi:57856), C14H20N6O5S, charge 0, SMILES NC1=NC=NC2=C1N=CN2[C@@H]1O[C@H](CSCC[C@H]([NH3+])C(=O)[O-])[C@@H](O)[C@H]1O

The same reaction in each source database:
- Rhea: a 2'-deoxycytidine in DNA + S-adenosyl-L-methionine = an N(4)-methyl-2'-deoxycytidine in DNA + S-adenosyl-L-homocysteine + H(+)

Names: site-specific DNA-methyltransferase (cytosine-N(4)-specific)
EC numbers: 2.1.1.113 (site-specific DNA-methyltransferase (cytosine-N(4)-specific))
Source identifiers: Rhea 16857
MetaNetX MNXR165834
